3-sulfinopropanoyl-CoA (cpd35008) in ModelSEED biochemistry

formula C24H35N7O19P3S2, charge -5, mass 882.617; SMILES CC(C)(COP(=O)([O-])OP(=O)([O-])OC[C@H]1O[C@@H](n2cnc3c(N)ncnc32)[C@H](O)[C@@H]1OP(=O)([O-])[O-])[C@@H](O)C(=O)NCCC(=O)NCCSC(=O)CCS(=O)[O-]; InChIKey NQBUSKKVOLGOGY-IEXPHMLFSA-I

Synonyms: 3-sulfinopropanoyl-CoA(5-); 3-sulfinopropanoyl-coenzyme A(5-); 3-sulfinopropionyl coenzyme A; 3-sulfinopropionyl-CoA; 3-sulfinopropionyl-coenzyme A(5-)

MetaCyc CPD-16582; ChEBI 78349

Formed in:
- ATP + CoA + 3-sulfinopropanoate <=> ADP + Phosphate + 3-sulfinopropanoyl-CoA (rxn46435)
- H+ + ACYL-COA + 3-sulfinopropanoate <=> Carboxylates + 3-sulfinopropanoyl-CoA (rxn46931)
Consumed in:
- H2O + 3-sulfinopropanoyl-CoA => Sulfite + Propionyl-CoA (rxn44108, EC 3.13.1.4)